gymnodimine A
Mus musculus, Comparative Toxicogenomics Database, MeSH C569130

Gymnodimine A results in increased cleavage of protein:
- Casp3 (PMID 37739050)

Effects on cell and tissue processes:
- gymnodimine A results in increased apoptotic process, in Breast, Cell Line, Tumor (PMID 37739050)
- gymnodimine A results in decreased cellular metabolic process, in Breast, Cell Line, Tumor (PMID 37739050)
- gymnodimine A results in decreased cellular metabolic process, in Fibroblasts, Cell Line (PMID 37739050)
- gymnodimine A results in decreased cellular metabolic process, in NIH 3T3 Cells (PMID 37739050)
- gymnodimine A results in increased detection of oxidative stress, in Breast, Cell Line, Tumor (PMID 37739050)
- [gymnodimine A results in increased detection of oxidative stress] which results in increased abundance of Lipid Peroxides, in Breast, Cell Line, Tumor (PMID 37739050)
- [gymnodimine A results in increased detection of oxidative stress] which results in increased abundance of Reactive Oxygen Species, in Breast, Cell Line, Tumor, Intracellular Space (PMID 37739050)
- gymnodimine A results in decreased mitochondrion organization, in Breast, Cell Line, Tumor, Mitochondria (PMID 37739050)
- gymnodimine A affects regulation of mitochondrial membrane potential, in Breast, Cell Line, Tumor, Mitochondria (PMID 37739050)
